Enzyme: 1-deoxy-D-xylulose-5-phosphate synthase
EC 2.2.1.7
Class: Transferases > Transferring aldehyde or ketonic groups > Transketolases and transaldolases
Systematic name: pyruvate:D-glyceraldehyde-3-phosphate acetaldehydetransferase (decarboxylating)
Also called: 1-deoxy-D-xylulose-5-phosphate pyruvate-lyase (carboxylating); DXP-synthase

[Reaction]
pyruvate + D-glyceraldehyde 3-phosphate = 1-deoxy-D-xylulose 5-phosphate + CO2

[Reactions in KEGG]
Pyruvate + D-Glyceraldehyde 3-phosphate <=> 1-Deoxy-D-xylulose 5-phosphate + CO2 (R05636)

[Substrates]
pyruvate; D-glyceraldehyde 3-phosphate

[Products]
1-deoxy-D-xylulose 5-phosphate; CO2

[Pathways]
Thiamine metabolism (map00730)
Terpenoid backbone biosynthesis (map00900)
Metabolic pathways (map01100)
Biosynthesis of secondary metabolites (map01110)

[Comment]
Requires thiamine diphosphate. The enzyme forms part of an alternative nonmevalonate pathway for terpenoid biosynthesis (for diagram, {terp/nonMVA}).

[Orthologs]
1-deoxy-D-xylulose-5-phosphate synthase (dxs, K01662): Arabidopsis DXPS1, CLA1, DXPS3; E. coli dxs

[History]
EC 2.2.1.7 created 2001 as EC 4.1.3.37 transferred 2002 to EC 2.2.1.7

[References]
Sprenger GA et al. Identification of a thiamin-dependent synthase in Escherichia coli required for the formation of the 1-deoxy-D-xylulose 5-phosphate precursor to isoprenoids, thiamin, and pyridoxol. Proc Natl Acad Sci U S A 94:12857-62 (1997) PMID:9371765
Kuzuyama T et al. Cloning and characterization of 1-deoxy-D-xylulose 5-phosphate synthase from Streptomyces sp. Strain CL190, which uses both the mevalonate and nonmevalonate pathways for isopentenyl diphosphate biosynthesis. J Bacteriol 182:891-7 (2000) PMID:10648511
